IKK complex inhibition leading to liver injury
Homo sapiens pathway, WikiPathways WP5740
Classified as: liver disease pathway; T cell

Molecular Adverse Outcome Pathway for AOP 278, "IKK complex inhibition leading to liver injury". Key Event nodes and the relationships between them are from AOP-Wiki RDF 97191db (2026-08-01); the green pathway nodes are the molecular pathways mapped to each Key Event and approved in the molAOP Builder (snapshot 2026-08-13).

How the pathway is wired (the order is not curated; it follows the arrows of the diagram):
1. KE1574: Inhibition, IKK complex -> KE202: Inhibition, Nuclear factor kappa B (NF-kB)
2. KE202: Inhibition, Nuclear factor kappa B (NF-kB) is linked to [TNF-alpha signaling]
3. KE202: Inhibition, Nuclear factor kappa B (NF-kB) is linked to [Interleukin-1 induced activation of NF-kB]
4. KE202: Inhibition, Nuclear factor kappa B (NF-kB) -> KE1575: Activation, Caspase 8 pathway
5. KE1575: Activation, Caspase 8 pathway is linked to [Apoptosis]
6. KE1575: Activation, Caspase 8 pathway -> KE55: Increase, Cell injury/death
7. KE55: Increase, Cell injury/death is linked to [Apoptosis modulation and signaling]
8. KE55: Increase, Cell injury/death is linked to [Nanomaterial induced apoptosis]
9. KE55: Increase, Cell injury/death is linked to [Apoptosis]
10. KE55: Increase, Cell injury/death -> KE1548: Necrotic Tissue
11. KE55: Increase, Cell injury/death -> KE1576: Activation, Tissue resident cells (Kuppfer cells)
12. KE1548: Necrotic Tissue is linked to [Nanoparticle triggered regulated necrosis]
13. KE1548: Necrotic Tissue is linked to [Apoptosis]
14. KE1548: Necrotic Tissue -> KE1549: Liver Injury
15. KE1576: Activation, Tissue resident cells (Kuppfer cells) -> KE1579: Increase, proinflammatory mediators (TNFalpha)
16. KE1579: Increase, proinflammatory mediators (TNFalpha) is linked to [TNF-alpha signaling]
17. KE1579: Increase, proinflammatory mediators (TNFalpha) is linked to [Overview of proinflammatory and profibrotic mediators]

Linked pathways: Apoptosis modulation and signaling; Apoptosis; Nanoparticle triggered regulated necrosis; TNF-alpha signaling; Interleukin-1 induced activation of NF-kB; Nanomaterial induced apoptosis; Overview of proinflammatory and profibrotic mediators
Notes on components:
- [Apoptosis modulation and signaling]: molAOP Builder mapping: high confidence, responsive connection; assessment relationship=responsive, basis=known, specificity=includes, coverage=keysteps; approved 2026-07-29T16:51:24.932844
- [Apoptosis]: molAOP Builder mapping: medium confidence, causative connection; assessment relationship=causative, basis=possible, specificity=includes, coverage=minor; approved 2026-07-29T16:18:39.012014
- [Nanoparticle triggered regulated necrosis]: molAOP Builder mapping: medium confidence, causative connection; assessment relationship=causative, basis=likely, specificity=includes, coverage=minor; approved 2026-07-29T16:18:43.899837
- [Apoptosis]: molAOP Builder mapping: high confidence, causative connection; assessment relationship=None, basis=None, specificity=None, coverage=None; approved 2026-03-04T15:40:06.892136
- [TNF-alpha signaling]: molAOP Builder mapping: high confidence, causative connection; assessment relationship=causative, basis=known, specificity=specific, coverage=keysteps; approved 2026-07-29T16:18:33.803448
- [Interleukin-1 induced activation of NF-kB]: molAOP Builder mapping: medium confidence, other connection; assessment relationship=bidirectional, basis=known, specificity=includes, coverage=minor; approved 2026-08-11T12:45:06.004097
- [Nanomaterial induced apoptosis]: molAOP Builder mapping: high confidence, other connection; assessment relationship=None, basis=None, specificity=None, coverage=None; approved 2026-01-13T13:14:59
- [Apoptosis]: molAOP Builder mapping: high confidence, causative connection; assessment relationship=causative, basis=known, specificity=includes, coverage=complete; approved 2026-07-29T16:18:37.015479
- [Overview of proinflammatory and profibrotic mediators]: molAOP Builder mapping: high confidence, other connection; assessment relationship=bidirectional, basis=known, specificity=specific, coverage=complete; approved 2026-07-29T16:18:29.555624
- [TNF-alpha signaling]: molAOP Builder mapping: high confidence, other connection; assessment relationship=bidirectional, basis=known, specificity=includes, coverage=keysteps; approved 2026-08-11T12:47:01.110088
References:
- Martens M et al. (2022) Providing Adverse Outcome Pathways from the AOP-Wiki in a Semantic Web Format to Increase Usability and Accessibility of the Content Appl In Vitro Toxicol. PMID 35388368
- Martens M et al. (2018) Introducing WikiPathways as a Data-Source to Support Adverse Outcome Pathways for Regulatory Risk Assessment of Chemicals and Nanomaterials Front Genet. PMID 30622555